ZNHIT1 (Homo sapiens): relations recorded in PhosphoSitePlus

ZNHIT1 has its phosphorylation controlled by MAPK14 [PMID 17380123].